ZDB-PUB-181106-30 elavl1a and erythropoiesis
Organism: Danio rerio
Type: Gene Ontology causal activity model
Gene products: elavl1a

Activities:
1. activity of elavl1a [mutant phenotype: PMID 30395882]
   is causally upstream of or within erythrocyte differentiation [mutant phenotype: PMID 30395882]